Reaction catalysed:
- L-aspartate + L-glutamine + ATP + H2O = L-asparagine + L-glutamate + AMP + diphosphate + H(+)
Rhea reactions: L-aspartate + L-glutamine + ATP + H2O = L-asparagine + L-glutamate + AMP + diphosphate + H(+) (RHEA:12228)
Pathways recorded on its proteins:
- Amino-acid biosynthesis; L-asparagine biosynthesis; L-asparagine from L-aspartate (L-Gln route) (33)
- Amino-acid biosynthesis; L-asparagine biosynthesis (3)

Swiss-Prot proteins (36 in 27 organisms):
- Acanthamoeba polyphaga mimivirus (APMV): MIMI_R475 (Q5UQE1)
- Arabidopsis thaliana (Mouse-ear cress): ASN1 (P49078), ASN2 (Q9LV77), ASN3 (Q9LFU1)
- Asparagus officinalis (Garden asparagus): P31752
- Bacillus subtilis (strain 168): asnB (P54420), asnH (P42113), asnO (O05272)
- Bos taurus (Bovine): ASNS (Q1LZA3)
- Brassica oleracea (Wild cabbage): P49091
- Cricetulus griseus (Chinese hamster) (Cricetulus barabensis griseus): ASNS (P19891)
- Dictyostelium discoideum (Social amoeba): asns (Q54MB4)
- Escherichia coli (strain K12): asnB (P22106)
- Gallus gallus (Chicken): ASNS (Q5ZJU3)
- Homo sapiens (Human): ASNS (P08243)
- Lotus japonicus (Lotus corniculatus var. japonicus): AS1 (P49092), AS2 (P49093)
- Mesocricetus auratus (Golden hamster): ASNS (P17714)
- Methanocaldococcus jannaschii (strain ATCC 43067 / DSM 2661 / JAL-1 / JCM 10045 / NBRC 100440) (Methanococcus jannaschii): MJ1116 (Q58516), MJ1056 (Q58456)
- Mus musculus (Mouse): Asns (Q61024)
- Mycobacterium bovis (strain ATCC BAA-935 / AF2122/97): asnB (P64248)
- Mycobacterium tuberculosis (strain ATCC 25618 / H37Rv): asnB (P9WN33)
- Mycobacterium tuberculosis (strain CDC 1551 / Oshkosh): asnB (P9WN32)
- Oryza sativa subsp. japonica (Rice): Os03g0291500 (Q10MX3), Os06g0265000 (Q43011)
- Pisum sativum (Garden pea) (Lathyrus oleraceus): AS1 (P19251), AS2 (P19252)
- Pongo abelii (Sumatran orangutan) (Pongo pygmaeus abelii): ASNS (Q5R6W9)
- Rattus norvegicus (Rat): Asns (P49088)
- Saccharomyces cerevisiae (strain ATCC 204508 / S288c) (Baker's yeast): ASN1 (P49089), ASN2 (P49090)
- Sandersonia aurantiaca (Christmas-bells) (Chinese-lantern lily): AND1 (O24338)
- Schizosaccharomyces pombe (strain 972 / ATCC 24843) (Fission yeast): asn1 (P78753)
- Triphysaria versicolor (Yellow owl's clover): AS (O24661)
- Zea mays (Maize): ASN1 (P49094)

This is EC 6.3.5.4, asparagine synthase (glutamine-hydrolyzing).
Other names: AS-B; asparagine synthetase (glutamine-hydrolyzing); asparagine synthetase B; glutamine-dependent asparagine synthetase
Class: Ligases (EC 6.-.-.-) > Forming carbon-nitrogen bonds (EC 6.3.-.-) > Carbon--nitrogen ligases with glutamine as amido-N-donor (EC 6.3.5.-)
Comments:
- The enzyme from Escherichia coli has two active sites that are connected by an intramolecular ammonia tunnel.
- The enzyme catalyzes three distinct chemical reactions: glutamine hydrolysis to yield ammonia takes place in the N-terminal domain.
- The C-terminal active site mediates both the synthesis of a beta-aspartyl-AMP intermediate and its subsequent reaction with ammonia.
- The ammonia released is channeled to the other active site to yield asparagine.
